AA-regulated signal transduction pathways
Phosphoproteomics identify arachidonic-acid-regulated signal transduction pathways modulating macrophage functions with implications for ovarian cancer. Raimund Dietze, et al. Theranostics. 2021;11(3):1377-1395. PMC7738879, Figure 8

Model of AA-regulated signal transduction pathways. An AA-triggered Ca2+- ASK1 - p38 pathway induces a transcriptional stress response and mediates HSP27 phosphorylation, thereby contributing to actin filament reorganization in concert with AA-regulated RhoGEFs and RhoGAPs. Other protein kinases phosphorylated in response to AA, such MAP4K2, may also impinge on this pathway. ROS produced by different mechanisms may contribute to p38 phosphorylation to a minor extent in a subset of donors. Orange: phosphosites identified by MS and confirmed by immunoblotting; yellow: phosphosites identified by MS. EX: extracellular space; PM: plasma membrane; CYT: cytosol; NUC: nucleus. AA is most likely derived from extracellular phospholipids with PLA2G2A possibly playing a crucial role (see text and Table ).
